Pathway figure: The proposed mechanism for survivin overexpression in LSCs
Paper: Sp1 and c-Myc modulate drug resistance of leukemia stem cells by regulating survivin expression through the ERK-MSK MAPK signaling pathway. Yi Zhang, et al. Mol Cancer. 2015;14:56. PMC4357193, F9
Candidate Homo sapiens genes, from OCR of the figure and alias matching: TBP, BIRC5, MAP6, MAPK13, MAPK12, MAPK14, MAPK11

Caption: The proposed mechanism for survivin overexpression in LSCs. (A) TNF-α stimulation leads to transactivation of TNFR, which activates ERK/MSK/Sp1 pathways. This activation, together with c-Myc, concurrently regulates survivin expression in LSCs, facilitating LSCs growth, allowing LSCs escape from apoptosis (B), and finally permitting the evolution to the “Seed cell” in acute myeloid leukemia (C). The straight arrow represented activation, the dotted arrow represented none affection, and TBP and RNA PII represented the transcription initiation complex.
